Organism: Homo sapiens

Regulation collected from pathway and interaction resources:
1. KAT2B (Histone acetyltransferase KAT2B) acts on [this gene product] [HPRD-phos, iPTMnet; PMID 15273251]
2. Acetylation at Lys43 by KAT2B [HPRD; PMID 15273251]
3. Binding partners, no direction known: PRMT5 [BioGRID, DIP; PMID 19234465]

Intercellular roles and location: intracellular

Target: NFE4
Identifier: Q86UQ8
Protein name: Transcription factor NF-E4